ferrous sulfate
Rattus norvegicus, Comparative Toxicogenomics Database, MeSH C020748

Ferrous sulfate results in increased expression of protein:
- Bax, Gpx1, H2ax, Hmox1, Il1b, Nqo1, Ptgs2, Tnf (PMID 28583816)
- Ftl1, Tf (PMID 28993186)
- Mmp13, Timp1 (PMID 27095094)

Ferrous sulfate results in increased phosphorylation of protein:
- Akt1, Map2k6, Mapk1, Mapk3, Nfkbia (PMID 17172471)
- Gsk3b (PMID 19608791)
- Stat1 (PMID 17607690)

Ferrous sulfate affects the localization of protein:
- Cav1, Hras, Map3k7 (PMID 17172471)
- Rela (PMID 28583816)

Ferrous sulfate results in increased expression of mRNA:
- Cxcl2 (PMID 11708899)
- Mt1a (PMID 19679144)
- Nfe2l2 (PMID 28583816)

Ferrous sulfate results in decreased expression of protein:
- Bcl2 (PMID 28583816)
- Tfrc (PMID 28993186)

Ferrous sulfate results in increased cleavage of protein:
- Casp3 (PMID 28583816)

Ferrous sulfate results in increased activity of protein:
- Map3k7 (PMID 17172471)

Ferrous sulfate results in increased secretion of protein:
- Tnf (PMID 17172471)

Interactions in context:
- [Ascorbic Acid co-treated with ferrous sulfate] results in increased expression of ACTA2 protein (PMID 7593635)
- 2-(4-morpholinyl)-8-phenyl-4H-1-benzopyran-4-one inhibits the reaction [ferrous sulfate results in increased phosphorylation of AKT1 protein] (PMID 17172471)
- Deferiprone inhibits the reaction [ferrous sulfate results in increased phosphorylation of AKT1 protein] (PMID 17172471)
- Filipin inhibits the reaction [ferrous sulfate results in increased phosphorylation of AKT1 protein] (PMID 17172471)
- HRAS protein affects the reaction [ferrous sulfate results in increased phosphorylation of AKT1 protein] (PMID 17172471)
- MAP3K7 protein affects the reaction [ferrous sulfate results in increased phosphorylation of AKT1 protein] (PMID 17172471)
- PIK3R1 protein affects the reaction [ferrous sulfate results in increased phosphorylation of AKT1 protein] (PMID 17172471)
- (22R, 25R)-20alpha-spirost-5-en-3beta-yl hexanoate inhibits the reaction [[ferrous sulfate co-treated with APP protein alternative form co-treated with Buthionine Sulfoximine] results in decreased expression of SYP protein] (PMID 19850110)
- (22R, 25R)-20alpha-spirost-5-en-3beta-yl hexanoate inhibits the reaction [[ferrous sulfate co-treated with APP protein alternative form co-treated with Buthionine Sulfoximine] results in increased expression of GFAP protein] (PMID 19850110)
- (22R, 25R)-20alpha-spirost-5-en-3beta-yl hexanoate inhibits the reaction [[ferrous sulfate co-treated with APP protein alternative form co-treated with Buthionine Sulfoximine] results in increased phosphorylation of MAPT protein] (PMID 19850110)
- [ferrous sulfate co-treated with APP protein alternative form co-treated with Buthionine Sulfoximine] results in decreased expression of SYP protein (PMID 19850110)
- [ferrous sulfate co-treated with APP protein alternative form co-treated with Buthionine Sulfoximine] results in increased expression of GFAP protein (PMID 19850110)
- [ferrous sulfate co-treated with APP protein alternative form co-treated with Buthionine Sulfoximine] results in increased phosphorylation of MAPT protein (PMID 19850110)
- Butylated Hydroxytoluene inhibits the reaction [[ferrous sulfate co-treated with Edetic Acid] results in decreased activity of ATP2A1 protein] (PMID 12870653)
- dicarbine inhibits the reaction [[ferrous sulfate co-treated with Edetic Acid] results in decreased activity of ATP2A1 protein] (PMID 12870653)
- [ferrous sulfate co-treated with Edetic Acid] results in decreased activity of ATP2A1 protein (PMID 12870653)
- 2-tert-butylhydroquinone inhibits the reaction [ferrous sulfate results in increased expression of BAX protein] (PMID 28583816)
- 2-tert-butylhydroquinone inhibits the reaction [ferrous sulfate results in decreased expression of BCL2 protein] (PMID 28583816)
- 2-tert-butylhydroquinone inhibits the reaction [ferrous sulfate results in increased cleavage of CASP3 protein] (PMID 28583816)
- Deferiprone inhibits the reaction [ferrous sulfate results in increased activity of [CHUK protein binds to IKBKB protein]] (PMID 17172471)
- ferrous sulfate results in increased activity of [CHUK protein binds to IKBKB protein] (PMID 17172471)
- Filipin inhibits the reaction [ferrous sulfate results in increased activity of [CHUK protein binds to IKBKB protein]] (PMID 17172471)
- N,N'-bis(2-hydroxybenzyl)ethylenediamine-N,N'-diacetic acid inhibits the reaction [ferrous sulfate results in increased activity of [CHUK protein binds to IKBKB protein]] (PMID 17172471)
- 2-tert-butylhydroquinone inhibits the reaction [ferrous sulfate results in increased expression of GPX1 protein] (PMID 28583816)
- 2-tert-butylhydroquinone inhibits the reaction [ferrous sulfate results in increased expression of H2AX protein] (PMID 28583816)
- 2-tert-butylhydroquinone inhibits the reaction [ferrous sulfate results in increased expression of HMOX1 protein] (PMID 28583816)
- ferrous sulfate promotes the reaction [MAP3K7 protein binds to HRAS protein binds to PIK3R1 protein] (PMID 17172471)
- HRAS protein affects the reaction [ferrous sulfate results in increased phosphorylation of MAPK1 protein] (PMID 17172471)
- HRAS protein affects the reaction [ferrous sulfate results in increased phosphorylation of MAPK3 protein] (PMID 17172471)
- HRAS protein affects the reaction [ferrous sulfate results in increased phosphorylation of NFKBIA protein] (PMID 17172471)
- 2-tert-butylhydroquinone inhibits the reaction [ferrous sulfate results in increased expression of IL1B protein] (PMID 28583816)
- ferrous sulfate promotes the reaction [MAP3K7 protein results in increased phosphorylation of MAP2K6 protein] (PMID 17172471)
- Filipin inhibits the reaction [ferrous sulfate promotes the reaction [MAP3K7 protein results in increased phosphorylation of MAP2K6 protein]] (PMID 17172471)
- Filipin inhibits the reaction [ferrous sulfate results in increased phosphorylation of MAP2K6 protein] (PMID 17172471)
- MAP3K14 protein affects the reaction [ferrous sulfate results in increased phosphorylation of NFKBIA protein] (PMID 17172471)
- MAP3K14 protein affects the reaction [ferrous sulfate results in increased secretion of TNF protein] (PMID 17172471)
- Filipin inhibits the reaction [ferrous sulfate results in increased activity of MAP3K7 protein] (PMID 17172471)
- MAP3K7 protein affects the reaction [ferrous sulfate results in increased phosphorylation of NFKBIA protein] (PMID 17172471)
- MAP3K7 protein affects the reaction [ferrous sulfate results in increased secretion of TNF protein] (PMID 17172471)
- 2-(4-morpholinyl)-8-phenyl-4H-1-benzopyran-4-one inhibits the reaction [ferrous sulfate results in increased phosphorylation of MAPK1 protein] (PMID 17172471)
- Deferiprone inhibits the reaction [ferrous sulfate results in increased phosphorylation of MAPK1 protein] (PMID 17172471)
- Filipin inhibits the reaction [ferrous sulfate results in increased phosphorylation of MAPK1 protein] (PMID 17172471)
- PIK3R1 protein affects the reaction [ferrous sulfate results in increased phosphorylation of MAPK1 protein] (PMID 17172471)
- SB 203580 promotes the reaction [ferrous sulfate results in increased phosphorylation of MAPK1 protein] (PMID 17172471)
- U 0126 inhibits the reaction [ferrous sulfate results in increased phosphorylation of MAPK1 protein] (PMID 17172471)
- 2-(4-morpholinyl)-8-phenyl-4H-1-benzopyran-4-one inhibits the reaction [ferrous sulfate results in increased phosphorylation of MAPK3 protein] (PMID 17172471)
- Deferiprone inhibits the reaction [ferrous sulfate results in increased phosphorylation of MAPK3 protein] (PMID 17172471)
- Filipin inhibits the reaction [ferrous sulfate results in increased phosphorylation of MAPK3 protein] (PMID 17172471)
- PIK3R1 protein affects the reaction [ferrous sulfate results in increased phosphorylation of MAPK3 protein] (PMID 17172471)
- SB 203580 promotes the reaction [ferrous sulfate results in increased phosphorylation of MAPK3 protein] (PMID 17172471)
- U 0126 inhibits the reaction [ferrous sulfate results in increased phosphorylation of MAPK3 protein] (PMID 17172471)
- Diltiazem promotes the reaction [ferrous sulfate results in increased expression of MMP13 protein] (PMID 27095094)
- Nimodipine promotes the reaction [ferrous sulfate results in increased expression of MMP13 protein] (PMID 27095094)
- Verapamil promotes the reaction [ferrous sulfate results in increased expression of MMP13 protein] (PMID 27095094)
- ferrous sulfate results in increased expression of and affects the localization of MT1A protein (PMID 17241390)
- [Zinc Sulfate co-treated with ferrous sulfate] results in increased expression of and affects the localization of MT1A protein (PMID 17241390)
- ferrous sulfate results in increased expression of and affects the localization of MT2A protein (PMID 17241390)
- [Zinc Sulfate co-treated with ferrous sulfate] results in increased expression of and affects the localization of MT2A protein (PMID 17241390)
- [Ascorbic Acid co-treated with ferrous sulfate] results in increased expression of MYB protein (PMID 7593635)
- 2-tert-butylhydroquinone inhibits the reaction [ferrous sulfate results in increased expression of NFE2L2 mRNA] (PMID 28583816)
- 2-tert-butylhydroquinone inhibits the reaction [ferrous sulfate results in increased expression of NFE2L2 protein] (PMID 28583816)
- Acetylcysteine inhibits the reaction [ferrous sulfate affects the localization of NFE2L2 protein] (PMID 28583816)
- ferrous sulfate results in increased expression of and affects the localization of NFE2L2 protein (PMID 28583816)
- 2-(4-morpholinyl)-8-phenyl-4H-1-benzopyran-4-one inhibits the reaction [ferrous sulfate results in increased phosphorylation of NFKBIA protein] (PMID 17172471)
- 2-tert-butylhydroquinone inhibits the reaction [ferrous sulfate results in increased phosphorylation of NFKBIA protein] (PMID 28583816)
- Acetylcysteine inhibits the reaction [ferrous sulfate results in increased phosphorylation of NFKBIA protein] (PMID 28583816)
- PIK3R1 protein affects the reaction [ferrous sulfate results in increased phosphorylation of NFKBIA protein] (PMID 17172471)
- SB 203580 promotes the reaction [ferrous sulfate results in increased phosphorylation of NFKBIA protein] (PMID 17172471)
- U 0126 inhibits the reaction [ferrous sulfate results in increased phosphorylation of NFKBIA protein] (PMID 17172471)
- 2-tert-butylhydroquinone inhibits the reaction [ferrous sulfate results in increased expression of NQO1 protein] (PMID 28583816)
- PIK3R1 protein affects the reaction [ferrous sulfate results in increased secretion of TNF protein] (PMID 17172471)
- 2-tert-butylhydroquinone inhibits the reaction [ferrous sulfate results in increased expression of PTGS2 protein] (PMID 28583816)
- 2-tert-butylhydroquinone inhibits the reaction [ferrous sulfate affects the localization of RELA protein] (PMID 28583816)
- Acetylcysteine inhibits the reaction [ferrous sulfate affects the localization of RELA protein] (PMID 28583816)
- Diltiazem inhibits the reaction [ferrous sulfate results in increased expression of TIMP1 protein] (PMID 27095094)
- Nimodipine inhibits the reaction [ferrous sulfate results in increased expression of TIMP1 protein] (PMID 27095094)
- Verapamil inhibits the reaction [ferrous sulfate results in increased expression of TIMP1 protein] (PMID 27095094)
- 2-(4-morpholinyl)-8-phenyl-4H-1-benzopyran-4-one inhibits the reaction [ferrous sulfate results in increased secretion of TNF protein] (PMID 17172471)
- 2-tert-butylhydroquinone inhibits the reaction [ferrous sulfate results in increased expression of TNF protein] (PMID 28583816)
- Dimethyl Sulfoxide inhibits the reaction [ferrous sulfate promotes the reaction [Hydrogen Peroxide results in increased secretion of TNF protein]] (PMID 7539275)
- ferrous sulfate promotes the reaction [Hydrogen Peroxide results in increased secretion of TNF protein] (PMID 7539275)
- tetramethylthiourea inhibits the reaction [ferrous sulfate promotes the reaction [Hydrogen Peroxide results in increased secretion of TNF protein]] (PMID 7539275)
- U 0126 inhibits the reaction [ferrous sulfate results in increased secretion of TNF protein] (PMID 17172471)

Effects on cell and tissue processes:
- 2-tert-butylhydroquinone inhibits the reaction [ferrous sulfate results in increased apoptotic process], in PC12 Cells (PMID 28583816)
- Cyclosporine inhibits the reaction [ferrous sulfate results in increased apoptotic process], in Cell Line, Adrenal Medulla, Chromaffin Cells (PMID 9425011)
- Diltiazem promotes the reaction [ferrous sulfate results in increased apoptotic process], in Hepatic Stellate Cells, Cell Line, Transformed (PMID 27095094)
- ferrous sulfate results in increased apoptotic process, in Cell Line, Adrenal Medulla, Chromaffin Cells (PMID 9425011)
- ferrous sulfate results in increased apoptotic process, in Hepatic Stellate Cells, Cell Line, Transformed (PMID 27095094)
- ferrous sulfate results in increased apoptotic process, in PC12 Cells (PMID 28583816)
- ferrous sulfate results in increased apoptotic process, in Retina (PMID 28993186)
- Nimodipine promotes the reaction [ferrous sulfate results in increased apoptotic process], in Hepatic Stellate Cells, Cell Line, Transformed (PMID 27095094)
- Propyl Gallate inhibits the reaction [ferrous sulfate results in increased apoptotic process], in Cell Line, Adrenal Medulla, Chromaffin Cells (PMID 9425011)
- S-ethyl glutathione inhibits the reaction [ferrous sulfate results in increased apoptotic process], in Cell Line, Adrenal Medulla, Chromaffin Cells (PMID 9425011)
- Uric Acid inhibits the reaction [ferrous sulfate results in increased apoptotic process], in Cell Line, Adrenal Medulla, Chromaffin Cells (PMID 9425011)
- Verapamil promotes the reaction [ferrous sulfate results in increased apoptotic process], in Hepatic Stellate Cells, Cell Line, Transformed (PMID 27095094)
- (22R, 25R)-20alpha-spirost-5-en-3beta-yl hexanoate inhibits the reaction [[[ferrous sulfate co-treated with APP protein alternative form co-treated with Buthionine Sulfoximine] results in increased neuroinflammatory response] which results in increased astrocyte activation], in CA1 Region, Hippocampal (PMID 19850110)
- [[ferrous sulfate co-treated with APP protein alternative form co-treated with Buthionine Sulfoximine] results in increased neuroinflammatory response] which results in increased astrocyte activation, in CA1 Region, Hippocampal (PMID 19850110)
- Celecoxib inhibits the reaction [ferrous sulfate results in increased cell death], in PC12 Cells (PMID 28583816)
- ferrous sulfate results in increased cell death, in PC12 Cells (PMID 28583816)
- [Rutin co-treated with ferrous sulfate] inhibits the reaction [Asbestos, Serpentine results in increased cell death], in Peritoneum, Macrophages (PMID 11361008)
- [taxifolin co-treated with ferrous sulfate] inhibits the reaction [Asbestos, Serpentine results in increased cell death], in Peritoneum, Macrophages (PMID 11361008)
- Diltiazem inhibits the reaction [ferrous sulfate results in increased cell population proliferation], in Hepatic Stellate Cells, Cell Line, Transformed (PMID 27095094)
- ferrous sulfate results in increased cell population proliferation, in Hepatic Stellate Cells, Cell Line, Transformed (PMID 27095094)
- Nimodipine inhibits the reaction [ferrous sulfate results in increased cell population proliferation], in Hepatic Stellate Cells, Cell Line, Transformed (PMID 27095094)
- Verapamil inhibits the reaction [ferrous sulfate results in increased cell population proliferation], in Hepatic Stellate Cells, Cell Line, Transformed (PMID 27095094)
- 2-tert-butylhydroquinone inhibits the reaction [ferrous sulfate results in increased cellular response to DNA damage stimulus], in PC12 Cells (PMID 28583816)
- ferrous sulfate results in increased cellular response to DNA damage stimulus, in PC12 Cells (PMID 28583816)
- ferrous sulfate results in increased detection of oxidative stress, in Serum (PMID 28993186)
- ferrous sulfate results in increased detection of oxidative stress, in Retina (PMID 28993186)
- Diltiazem inhibits the reaction [ferrous sulfate results in increased iron ion transport], in Hepatic Stellate Cells, Cell Line, Transformed (PMID 27095094)
- ferrous sulfate results in increased iron ion transport, in Hepatic Stellate Cells, Cell Line, Transformed (PMID 27095094)
- Nimodipine inhibits the reaction [ferrous sulfate results in increased iron ion transport], in Hepatic Stellate Cells, Cell Line, Transformed (PMID 27095094)
- Verapamil inhibits the reaction [ferrous sulfate results in increased iron ion transport], in Hepatic Stellate Cells, Cell Line, Transformed (PMID 27095094)
- 2-tert-butylhydroquinone inhibits the reaction [ferrous sulfate results in increased lipid catabolic process], in PC12 Cells (PMID 28583816)
- ferrous sulfate results in increased lipid catabolic process, in Kidney (PMID 26961486)
- ferrous sulfate results in increased lipid catabolic process, in PC12 Cells (PMID 28583816)
- Plant Extracts inhibits the reaction [ferrous sulfate results in increased lipid catabolic process], in Kidney (PMID 26961486)
- diphenyldiselenide inhibits the reaction [ferrous sulfate results in increased lipid oxidation], in Brain, Subcellular Fractions (PMID 25862122)
- ferrous sulfate results in increased lipid oxidation, in Brain, Subcellular Fractions (PMID 25862122)
- [Adenosine Diphosphate co-treated with ferrous sulfate] results in increased membrane lipid catabolic process, in Mitochondria, Liver (PMID 10068519, 8394269)
- alpha-Tocopherol affects the reaction [[Adenosine Diphosphate co-treated with ferrous sulfate] results in increased membrane lipid catabolic process], in Mitochondria, Liver (PMID 10068519)
- [[Arachidonic Acid co-treated with ferrous sulfate] results in increased membrane lipid catabolic process] which results in increased abundance of Thiobarbituric Acid Reactive Substances, in PC12 Cells (PMID 17551831)
- Ascorbic Acid promotes the reaction [[alpha-Linolenic Acid co-treated with ferrous sulfate] results in increased membrane lipid catabolic process], in Hepatocytes, Cells, Cultured (PMID 7616398)
- [[Docosahexaenoic Acids co-treated with ferrous sulfate] results in increased membrane lipid catabolic process] which results in increased abundance of Thiobarbituric Acid Reactive Substances, in PC12 Cells (PMID 17551831)
- [ferrous sulfate co-treated with Ascorbic Acid co-treated with Hydrogen Peroxide] results in increased membrane lipid catabolic process, in Brain (PMID 10580364)
- [ferrous sulfate co-treated with Ascorbic Acid co-treated with Hydrogen Peroxide] results in increased membrane lipid catabolic process, in Microsomes, Liver (PMID 10580364)
- [ferrous sulfate co-treated with Ascorbic Acid] results in increased membrane lipid catabolic process, in Brain (PMID 9806698)
- [ferrous sulfate co-treated with Ascorbic Acid] results in increased membrane lipid catabolic process, in Liver (PMID 9806698)
- [ferrous sulfate co-treated with Ascorbic Acid] results in increased membrane lipid catabolic process, in Kidney (PMID 9806698)
- [ferrous sulfate co-treated with Ascorbic Acid] results in increased membrane lipid catabolic process, in Lung (PMID 9806698)
- [ferrous sulfate co-treated with Ascorbic Acid] results in increased membrane lipid catabolic process, in Heart (PMID 9806698)
- [ferrous sulfate co-treated with Ascorbic Acid] results in increased membrane lipid catabolic process, in Aorta (PMID 9806698)
- [ferrous sulfate co-treated with Ascorbic Acid] results in increased membrane lipid catabolic process, in Cerebral Cortex, Subcellular Fractions (PMID 3587766)
- [ferrous sulfate co-treated with Hydrogen Peroxide] results in increased membrane lipid catabolic process, in Cerebral Cortex, Subcellular Fractions (PMID 3587766)
- ferrous sulfate results in increased membrane lipid catabolic process, in Cell Line, Adrenal Medulla, Chromaffin Cells (PMID 9425011)
- Hydrogen Peroxide inhibits the reaction [[[Arachidonic Acid co-treated with ferrous sulfate] results in increased membrane lipid catabolic process] which results in increased abundance of Thiobarbituric Acid Reactive Substances], in PC12 Cells (PMID 17551831)
- Hydrogen Peroxide inhibits the reaction [[[Docosahexaenoic Acids co-treated with ferrous sulfate] results in increased membrane lipid catabolic process] which results in increased abundance of Thiobarbituric Acid Reactive Substances], in PC12 Cells (PMID 17551831)
- magnolol inhibits the reaction [[Adenosine Diphosphate co-treated with ferrous sulfate] results in increased membrane lipid catabolic process], in Mitochondria, Liver (PMID 10068519)
- Mexiletine inhibits the reaction [[ferrous sulfate co-treated with Ascorbic Acid co-treated with Hydrogen Peroxide] results in increased membrane lipid catabolic process], in Brain (PMID 10580364)
- Mexiletine inhibits the reaction [[ferrous sulfate co-treated with Ascorbic Acid co-treated with Hydrogen Peroxide] results in increased membrane lipid catabolic process], in Microsomes, Liver (PMID 10580364)
- Propofol inhibits the reaction [[ferrous sulfate co-treated with Ascorbic Acid] results in increased membrane lipid catabolic process], in Brain (PMID 9806698)
- Propofol inhibits the reaction [[ferrous sulfate co-treated with Ascorbic Acid] results in increased membrane lipid catabolic process], in Liver (PMID 9806698)
- Propofol inhibits the reaction [[ferrous sulfate co-treated with Ascorbic Acid] results in increased membrane lipid catabolic process], in Kidney (PMID 9806698)
- Propofol inhibits the reaction [[ferrous sulfate co-treated with Ascorbic Acid] results in increased membrane lipid catabolic process], in Lung (PMID 9806698)
- Propofol inhibits the reaction [[ferrous sulfate co-treated with Ascorbic Acid] results in increased membrane lipid catabolic process], in Heart (PMID 9806698)
- Propofol inhibits the reaction [[ferrous sulfate co-treated with Ascorbic Acid] results in increased membrane lipid catabolic process], in Aorta (PMID 9806698)
- Spermine promotes the reaction [[ferrous sulfate co-treated with Adenosine Diphosphate] results in increased membrane lipid catabolic process], in Mitochondria, Liver (PMID 8394269)
- (22R, 25R)-20alpha-spirost-5-en-3beta-yl hexanoate inhibits the reaction [[ferrous sulfate co-treated with APP protein alternative form co-treated with Buthionine Sulfoximine] results in decreased memory], in Brain (PMID 19850110)
- [ferrous sulfate co-treated with APP protein alternative form co-treated with Buthionine Sulfoximine] results in decreased memory, in Brain (PMID 19850110)
- ferrous sulfate results in increased phagocytosis, engulfment, in Retinal Pigment Epithelium (PMID 28993186)
- (22R, 25R)-20alpha-spirost-5-en-3beta-yl hexanoate inhibits the reaction [[ferrous sulfate co-treated with APP protein alternative form co-treated with Buthionine Sulfoximine] results in increased positive regulation of amyloid fibril formation], in CA1 Region, Hippocampal (PMID 19850110)
- [ferrous sulfate co-treated with APP protein alternative form co-treated with Buthionine Sulfoximine] results in increased positive regulation of amyloid fibril formation, in CA1 Region, Hippocampal (PMID 19850110)
- [Docosahexaenoic Acids co-treated with ferrous sulfate] results in increased positive regulation of apoptotic process, in PC12 Cells (PMID 17551831)
- NGF protein inhibits the reaction [[Docosahexaenoic Acids co-treated with ferrous sulfate] results in increased positive regulation of apoptotic process], in PC12 Cells (PMID 17551831)
- 2-tert-butylhydroquinone inhibits the reaction [ferrous sulfate results in increased reactive oxygen species biosynthetic process], in PC12 Cells (PMID 28583816)
- ferrous sulfate results in increased reactive oxygen species biosynthetic process, in PC12 Cells (PMID 28583816)
- ferrous sulfate results in decreased regulation of mitochondrial membrane potential, in Cell Line, Adrenal Medulla, Chromaffin Cells (PMID 9425011)
- ferrous sulfate inhibits the reaction [Acetylcholine results in increased smooth muscle contraction], in Urinary Bladder, Muscle, Smooth (PMID 35498220)
